RHEA:55488: ent-cassa-12,15-dien-2beta-ol + reduced [NADPH--hemoprotein reductase] + O2 = ent-cassa-12,15-dien-2-one + oxidized [NADPH--hemoprotein reductase] + 2 H2O + H(+)

Left side:
- ent-cassa-12,15-dien-2beta-ol [ent-cassa-12,15-dien-2β-ol]: CHEBI:138967; formula C20H32O, charge 0; SMILES C=CC1=CC[C@@H]2[C@H](CC[C@@H]3C(C)(C)C[C@H](O)C[C@@]23C)[C@@H]1C
- reduced [NADPH--hemoprotein reductase]: GENERIC:11964; reactive part FMNH2 (CHEBI:57618)
- O2 [dioxygen]: CHEBI:15379; formula O2, charge 0; SMILES O=O
Right side:
- ent-cassa-12,15-dien-2-one: CHEBI:138969; formula C20H30O, charge 0; SMILES C=CC1=CC[C@@H]2[C@H](CC[C@@H]3C(C)(C)CC(=O)C[C@@]23C)[C@@H]1C
- oxidized [NADPH--hemoprotein reductase]: GENERIC:11965; reactive part FMN (CHEBI:58210)
- H(+) [hydron]: CHEBI:15378; formula H, charge 1; SMILES [H+]
- 2 x H2O [water]: CHEBI:15377; formula H2O, charge 0; SMILES O
Reaction SMILES (left to right): [H][C@@]12CC=C(C=C)[C@@H](C)[C@@]1([H])CC[C@]1([H])C(C)(C)C[C@H](O)C[C@@]21C.CC1=C(C)C=C2C(=C1)NC1=C(NC(=O)NC1=O)N2C[C@H](O)[C@H](O)[C@H](O)COP(=O)([O-])[O-].O=O>>[H][C@@]12CC=C(C=C)[C@@H](C)[C@@]1([H])CC[C@]1([H])C(C)(C)CC(=O)C[C@@]21C.CC1=C(C)C=C2C(=C1)/N=C1/C(=O)[N-]C(=O)N=C1N2C[C@H](O)[C@H](O)[C@H](O)COP(=O)([O-])[O-].[H]O[H].[H]O[H].[H+]
Status: approved, chemically balanced.
Cross-references: MetaCyc RXN-18941; KEGG R11983
Comment: RHEA:55488 part of RHEA:55480

Literature: PMID:25758958, PMID:21985968
